NagC-NAcGlc-6-P (N-acetylglucosamine repressor, nagC, UniProt P0AF20)

Organism: Escherichia coli K-12
Cofactors: N-Acetyl-D-Glucosamine 6-Phosphate

Reactions it takes part in:
NagC + N-Acetyl-D-Glucosamine 6-Phosphate => NagC-NAcGlc-6-P

Regulation:
NagC-NAcGlc-6-P inhibits (-) Promoter

Function:
Acts as a repressor of the nagEBACD operon and acts both as an activator and a repressor for the transcription of the glmSU operon. Acts as a repressor of the nagEBACD operon and acts both as an activator and a repressor for the transcription of the glmSU operon..